Kinetic measurements of one enzymatic reaction
Aquifex aeolicus: proline---tRNA ligase (EC 6.1.1.15), proS (O66690). Source: Cysteine activation is an inherent in vitro property of prolyl-tRNA synthetases (PMID 12130657).
  - forward direction; rate law Michaelis-Menten; recombinant; pH 7.2, 60 °C; concentration(ATP) 0.002 M, concentration(unknown compound) 2e-07 to 4e-06 M, concentration(tRNA(Cys)) 1 mg/ml, kcat/Km(L-Cysteine) 1800 M^-1 s^-1, kcat 0.09 s^-1, concentration(L-Cysteine) 5e-06 to 0.0005 M, Km(L-Cysteine) 5e-05 M
Astragalus bisulcatus: cysteine---tRNA ligase (EC 6.1.1.16). Source: Cysteinyl-tRNA Synthetase from Astragalus Species (PMID 16660863).
  - forward direction; tissue seedling; pH 8, 35 °C; concentration(L-Cysteine) 2e-05 to 0.0008 M, concentration(ATP) 0.001 to 0.004 M, Km(L-Cysteine) 0.00017 M
Astragalus crotalariae: cysteine---tRNA ligase (EC 6.1.1.16). Source: Cysteinyl-tRNA Synthetase from Astragalus Species (PMID 16660863).
  - forward direction; tissue seedling; pH 8, 35 °C; concentration(L-Cysteine) 2e-05 to 0.0008 M, concentration(ATP) 0.001 to 0.004 M, Km(L-Cysteine) 4.3e-05 M
Astragalus lentiginosus: cysteine---tRNA ligase (EC 6.1.1.16). Source: Cysteinyl-tRNA Synthetase from Astragalus Species (PMID 16660863).
  - forward direction; tissue seedling; pH 8, 35 °C; Km(L-Cysteine) 6e-05 M, concentration(L-Cysteine) 2e-05 to 0.0008 M, concentration(ATP) 0.001 to 0.004 M
Astragalus racemosus: cysteine---tRNA ligase (EC 6.1.1.16). Source: Cysteinyl-tRNA Synthetase from Astragalus Species (PMID 16660863).
  - forward direction; tissue seedling; pH 8, 35 °C; concentration(L-Cysteine) 2e-05 to 0.0008 M, Km(L-Cysteine) 6e-05 M, concentration(ATP) 0.001 to 0.004 M
Borrelia burgdorferi: proline---tRNA ligase (EC 6.1.1.15), proS (O51363). Source: Cysteine activation is an inherent in vitro property of prolyl-tRNA synthetases (PMID 12130657).
  - forward direction; rate law Michaelis-Menten; recombinant; pH 7.2, 37 °C; kcat/Km(L-Cysteine) 120 M^-1 s^-1, kcat 0.022 s^-1, concentration(unknown compound) 2e-07 to 4e-06 M, concentration(tRNA(Cys)) 1 mg/ml, concentration(ATP) 0.002 M, concentration(L-Cysteine) 5e-06 to 0.0005 M, Km(L-Cysteine) 0.00018 M
Clostridium sticklandii: proline---tRNA ligase (EC 6.1.1.15), proS (Q9L4Q8). Source: Cysteine activation is an inherent in vitro property of prolyl-tRNA synthetases (PMID 12130657).
  - forward direction; rate law Michaelis-Menten; recombinant; pH 7.2, 37 °C; kcat 0.39 s^-1, kcat/Km(L-Cysteine) 3.9e+04 M^-1 s^-1, concentration(L-Cysteine) 5e-06 to 0.0005 M, concentration(ATP) 0.002 M, concentration(tRNA(Cys)) 1 mg/ml, Km(L-Cysteine) 1e-05 M, concentration(unknown compound) 2e-07 to 4e-06 M
Cytophaga hutchinsonii: proline---tRNA ligase (EC 6.1.1.15), proS (Q11Q45). Source: Cysteine activation is an inherent in vitro property of prolyl-tRNA synthetases (PMID 12130657).
  - forward direction; rate law Michaelis-Menten; recombinant; pH 7.2, 37 °C; Km(L-Cysteine) 0.00019 M, concentration(ATP) 0.002 M, concentration(L-Cysteine) 5e-06 to 0.0005 M, concentration(tRNA(Cys)) 1 mg/ml, kcat 0.083 s^-1, kcat/Km(L-Cysteine) 440 M^-1 s^-1, concentration(unknown compound) 2e-07 to 4e-06 M
Deinococcus radiodurans: proline---tRNA ligase (EC 6.1.1.15), proS (Q9RUW4). Source: Cysteine activation is an inherent in vitro property of prolyl-tRNA synthetases (PMID 12130657).
  - forward direction; rate law Michaelis-Menten; recombinant; pH 7.2, 37 °C; kcat/Km(L-Cysteine) 140 M^-1 s^-1, kcat 0.014 s^-1, concentration(ATP) 0.002 M, concentration(L-Cysteine) 5e-06 to 0.0005 M, concentration(unknown compound) 2e-07 to 4e-06 M, concentration(tRNA(Cys)) 1 mg/ml, Km(L-Cysteine) 1e-05 M
Escherichia coli: proline---tRNA ligase (EC 6.1.1.15), proS (P16659). Source: Cysteine activation is an inherent in vitro property of prolyl-tRNA synthetases (PMID 12130657).
  - forward direction; rate law Michaelis-Menten; recombinant; pH 7.2, 37 °C; kcat/Km(L-Cysteine) 130 M^-1 s^-1, Km(L-Cysteine) 0.00017 M, concentration(unknown compound) 2e-07 to 4e-06 M, concentration(tRNA(Cys)) 1 mg/ml, concentration(L-Cysteine) 5e-06 to 0.0005 M, kcat 0.022 s^-1, concentration(ATP) 0.002 M
Escherichia coli: cysteine---tRNA ligase (EC 6.1.1.16), cysS (P21888), cysS (Q8FK44), cysS (Q8XCT9). Source: Amino acid discrimination by a highly differentiated metal center of an aminoacyl-tRNA synthetase (PMID 12974627).
  - forward direction; Km(ATP) 0.0017 M, Km(L-Cysteine) 0.00304 M, kcat/Km(ATP) 16.2 M^-1 s^-1, kcat/Km(L-Cysteine) 7.24 M^-1 s^-1, kcat 0.0276 s^-1, concentration(Enzyme) 5e-07 M, kcat 0.022 s^-1
  - forward direction; Km(ATP) 0.00248 ± 0.00108 M, kcat 8.98 ± 2.57 s^-1, Km(L-Cysteine) 0.00709 ± 0.00049 M, kcat/Km(L-Cysteine) 1270 M^-1 s^-1, kcat/Km(ATP) 1.25e+04 M^-1 s^-1, concentration(Enzyme) 5e-07 M, kcat 31.1 ± 9 s^-1
  - forward direction; kcat/Km(L-Cysteine) 5330 M^-1 s^-1, kcat/Km(ATP) 3280 M^-1 s^-1, concentration(Enzyme) 5e-07 M, kcat 1.12 ± 0.04 s^-1, Km(ATP) 0.00042 ± 0.0001 M, kcat 1.38 ± 0.48 s^-1, Km(L-Cysteine) 0.00021 ± 5e-05 M
  - forward direction; kcat/Km(ATP) 382 M^-1 s^-1, kcat/Km(L-Cysteine) 76.4 M^-1 s^-1, Km(L-Cysteine) 0.00361 ± 0.00016 M, kcat 0.29 ± 0.22 s^-1, Km(ATP) 0.00077 ± 0.00022 M, concentration(Enzyme) 5e-07 M, kcat 0.28 ± 0.01 s^-1
  - forward direction; Km(ATP) 0.0004 M, kcat 0.0032 s^-1, concentration(Enzyme) 5e-07 M, kcat/Km(ATP) 8.01 M^-1 s^-1
  - forward direction; Km(tRNA(Cys)) 6.62e-06 ± 1.51e-06 M, kcat 0.00674 s^-1, concentration(Enzyme) 6.25e-07 M, Kd(tRNA(Cys)) 2.1e-07 ± 4e-08 M, kcat/Km(tRNA(Cys)) 1020 M^-1 s^-1
Escherichia coli: cysteine---tRNA ligase (EC 6.1.1.16), cysS (P21888), cysS (Q8XCT9), cysS (Q8FK44). Source: Amino acid discrimination by a highly differentiated metal center of an aminoacyl-tRNA synthetase (PMID 12974627).
  - forward direction; rate law Michaelis-Menten; pH 7.5, 22 °C; Km(L-Cysteine) 3.1e-05 ± 7e-06 M, kcat 99.6 ± 7.8 s^-1, Km(ATP) 0.00025 ± 2e-06 M, kcat 141.9 ± 1.2 s^-1, kcat/Km(ATP) 5.6e+05 M^-1 s^-1, kcat/Km(L-Cysteine) 3.23e+06 M^-1 s^-1, concentration(unknown compound) 5e-07 M
  - forward direction; kcat 0.35 ± 0.23 s^-1, kcat/Km(ATP) 179 M^-1 s^-1, kcat 0.13 ± 0.04 s^-1, Km(L-Cysteine) 0.00236 ± 0.00089 M, Km(ATP) 0.00195 ± 0.00094 M, concentration(Enzyme) 5e-07 M, kcat/Km(L-Cysteine) 55.9 M^-1 s^-1
  - forward direction; kcat/Km(tRNA(Cys)) 65 M^-1 s^-1, concentration(Enzyme) 6.25e-07 M, Km(tRNA(Cys)) 6.35e-05 M, kcat 0.00413 s^-1
  - forward direction; concentration(Enzyme) 6.25e-07 M, kcat 0.021 ± 0.001 s^-1, kcat/Km(tRNA(Cys)) 900 M^-1 s^-1, Km(tRNA(Cys)) 2.32e-05 ± 3.8e-06 M
Escherichia coli: cysteine---tRNA ligase (EC 6.1.1.16), cysS (Q8FK44), cysS (P21888), cysS (Q8XCT9). Source: Amino acid discrimination by a highly differentiated metal center of an aminoacyl-tRNA synthetase (PMID 12974627).
  - forward direction; Km(ATP) 0.00157 ± 7e-05 M, kcat 1.44 ± 0.01 s^-1, kcat 1.32 ± 0.042 s^-1, concentration(Enzyme) 5e-07 M, kcat/Km(L-Cysteine) 512 M^-1 s^-1, kcat/Km(ATP) 917 M^-1 s^-1, Km(L-Cysteine) 0.00258 ± 0.00059 M
  - forward direction; concentration(Enzyme) 6.25e-07 M, kcat/Km(tRNA(Cys)) 255 M^-1 s^-1, Km(tRNA(Cys)) 2.21e-05 ± 1.05e-05 M, kcat 0.00563 s^-1
  - forward direction; Kd(tRNA(Cys)) 2.6e-07 ± 8e-08 M, concentration(Enzyme) 6.25e-07 M, kcat/Km(tRNA(Cys)) 55.4 M^-1 s^-1, kcat 0.00527 s^-1, Km(tRNA(Cys)) 9.52e-05 M
  - forward direction; concentration(Enzyme) 6.25e-07 M, kcat 0.57 ± 0.1 s^-1, kcat/Km(tRNA(Cys)) 2.13e+05 M^-1 s^-1, Km(tRNA(Cys)) 2.67e-06 ± 2.1e-07 M
  - forward direction; concentration(Enzyme) 6.25e-07 M, kcat/Km(tRNA(Cys)) 1.17e+04 M^-1 s^-1
Escherichia coli: cysteine---tRNA ligase (EC 6.1.1.16), cysS (Q8FK44), cysS (Q8XCT9), cysS (P21888). Source: Amino acid discrimination by a highly differentiated metal center of an aminoacyl-tRNA synthetase (PMID 12974627).
  - forward direction; Km(L-Cysteine) 0.00278 ± 0.00028 M, kcat/Km(L-Cysteine) 1.31e+04 M^-1 s^-1, kcat/Km(ATP) 4.17e+04 M^-1 s^-1, Km(ATP) 0.00141 M, kcat 36.5 ± 0.48 s^-1, kcat 58.8 s^-1, concentration(Enzyme) 5e-07 M
  - forward direction; Km(L-Cysteine) 0.00252 ± 0.0001 M, kcat/Km(L-Cysteine) 109 M^-1 s^-1, kcat 0.28 ± 0.02 s^-1, Km(ATP) 0.00116 ± 0.00021 M, concentration(Enzyme) 5e-07 M, kcat/Km(ATP) 481 M^-1 s^-1, kcat 0.55 ± 0.36 s^-1
  - forward direction; rate law Michaelis-Menten; pH 6, 30 °C; kcat/Km(tRNA(Cys)) 2.12e+06 M^-1 s^-1, Km(tRNA(Cys)) 1.16e-06 ± 1e-08 M, kcat 2.46 ± 0.06 s^-1, concentration(unknown compound) 6.25e-07 M, Kd(tRNA(Cys)) 3.2e-07 ± 7e-08 M
  - forward direction; Km(tRNA(Cys)) 2.14e-06 ± 2.34e-06 M, concentration(Enzyme) 6.25e-07 M, kcat 0.257 ± 0.066 s^-1, kcat/Km(tRNA(Cys)) 1.2e+05 M^-1 s^-1
  - forward direction; Km(tRNA(Cys)) 4.83e-06 ± 2.34e-06 M, kcat 0.039 ± 0.02 s^-1, kcat/Km(tRNA(Cys)) 8070 M^-1 s^-1, concentration(Enzyme) 6.25e-07 M
Escherichia coli: cysteine---tRNA ligase (EC 6.1.1.16), cysS (Q8XCT9), cysS (P21888), cysS (Q8FK44). Source: Amino acid discrimination by a highly differentiated metal center of an aminoacyl-tRNA synthetase (PMID 12974627).
  - forward direction; kcat/Km(L-Cysteine) 6.08e+05 M^-1 s^-1, Km(ATP) 0.00098 ± 5e-05 M, kcat 30.4 ± 1.2 s^-1, kcat 34.4 ± 0.6 s^-1, concentration(Enzyme) 5e-07 M, kcat/Km(ATP) 3.5e+04 M^-1 s^-1, Km(L-Cysteine) 5e-05 ± 1e-05 M
  - forward direction; Km(L-Cysteine) 5.2e-05 ± 1.3e-05 M, kcat/Km(L-Cysteine) 7.27e+05 M^-1 s^-1, kcat/Km(ATP) 1.46e+05 M^-1 s^-1, Km(ATP) 0.00037 ± 7e-05 M, kcat 37.8 ± 7.9 s^-1, concentration(Enzyme) 5e-07 M, kcat 54.1 ± 12.5 s^-1
  - forward direction; Km(ATP) 0.00069 ± 0.00043 M, Km(L-Cysteine) 0.00658 ± 0.00422 M, kcat 0.2 ± 0.1 s^-1, kcat 0.22 ± 0.07 s^-1, kcat/Km(ATP) 296 M^-1 s^-1, concentration(Enzyme) 5e-07 M, kcat/Km(L-Cysteine) 32.8 M^-1 s^-1
  - forward direction; concentration(Enzyme) 6.25e-07 M, Km(tRNA(Cys)) 7.8e-07 ± 3.2e-07 M, kcat 1.08 ± 0.09 s^-1, kcat/Km(tRNA(Cys)) 1.38e+06 M^-1 s^-1
Escherichia coli: cysteine---tRNA ligase (EC 6.1.1.16), cysS (Q8XCT9), cysS (Q8FK44), cysS (P21888). Source: Amino acid discrimination by a highly differentiated metal center of an aminoacyl-tRNA synthetase (PMID 12974627).
  - forward direction; concentration(Enzyme) 6.25e-07 M, kcat/Km(tRNA(Cys)) 311 M^-1 s^-1, Km(tRNA(Cys)) 5.76e-05 M, kcat 0.018 s^-1
  - forward direction; kcat/Km(tRNA(Cys)) 7.1e+05 M^-1 s^-1, concentration(Enzyme) 6.25e-07 M, Km(tRNA(Cys)) 8.3e-07 ± 1e-09 M, kcat 0.59 ± 0.06 s^-1
  - forward direction; Km(tRNA(Cys)) 0.0002397 ± 0.0001536 M, kcat 0.03 ± 0.015 s^-1, concentration(Enzyme) 6.25e-07 M, kcat/Km(tRNA(Cys)) 125 M^-1 s^-1
  - forward direction; Km(tRNA(Cys)) 4.89e-06 ± 2.67e-06 M, kcat/Km(tRNA(Cys)) 8000 M^-1 s^-1, concentration(Enzyme) 6.25e-07 M, kcat 0.039 ± 0.018 s^-1
  - forward direction; Kd(tRNA(Cys)) 1.7e-07 ± 4e-09 M, concentration(Enzyme) 6.25e-07 M
Magnetospirillum magnetotacticum: proline---tRNA ligase (EC 6.1.1.15). Source: Cysteine activation is an inherent in vitro property of prolyl-tRNA synthetases (PMID 12130657).
  - forward direction; rate law Michaelis-Menten; pH 7.2, 37 °C; kcat 0.11 s^-1, Km(L-Cysteine) 0.00026 M, kcat/Km(L-Cysteine) 420 M^-1 s^-1, concentration(ATP) 0.002 M, concentration(L-Cysteine) 5e-06 to 0.0005 M, concentration(unknown compound) 2e-07 to 4e-06 M, concentration(tRNA(Cys)) 1 mg/ml
Methanocaldococcus jannaschii: proline---tRNA ligase (EC 6.1.1.15), proS (Q58635). Source: Cysteine activation is an inherent in vitro property of prolyl-tRNA synthetases (PMID 12130657).
  - forward direction; rate law Michaelis-Menten; recombinant; pH 7.2, 60 °C; kcat 0.19 s^-1, concentration(unknown compound) 2e-07 to 4e-06 M, concentration(ATP) 0.002 M, concentration(L-Cysteine) 5e-06 to 0.0005 M, concentration(tRNA(Cys)) 1 mg/ml, Km(L-Cysteine) 9e-05 M, kcat/Km(L-Cysteine) 2110 M^-1 s^-1
Methanothermobacter thermautotrophicus: proline---tRNA ligase (EC 6.1.1.15), proS (O26708). Source: Cysteine activation is an inherent in vitro property of prolyl-tRNA synthetases (PMID 12130657).
  - forward direction; rate law Michaelis-Menten; recombinant; pH 7.2, 60 °C; kcat/Km(L-Cysteine) 400 M^-1 s^-1, concentration(ATP) 0.002 M, concentration(unknown compound) 2e-07 to 4e-06 M, concentration(tRNA(Cys)) 1 mg/ml, kcat 0.02 s^-1, concentration(L-Cysteine) 5e-06 to 0.0005 M, Km(L-Cysteine) 5e-05 M
Novosphingobium aromaticivorans: proline---tRNA ligase (EC 6.1.1.15), proS (Q2G6Y3). Source: Cysteine activation is an inherent in vitro property of prolyl-tRNA synthetases (PMID 12130657).
  - forward direction; rate law Michaelis-Menten; recombinant; pH 7.2, 37 °C; kcat/Km(L-Cysteine) 330 M^-1 s^-1, Km(L-Cysteine) 0.0002 M, concentration(unknown compound) 2e-07 to 4e-06 M, concentration(tRNA(Cys)) 1 mg/ml, kcat 0.065 s^-1, concentration(ATP) 0.002 M, concentration(L-Cysteine) 5e-06 to 0.0005 M
Phaseolus aureus: cysteine---tRNA ligase (EC 6.1.1.16). Source: Cysteinyl-tRNA Synthetase from Phaseolus aureus: Purification and Properties (PMID 16660161).
  - forward direction; tissue seedling; pH 8, 35 °C; concentration(ATP) 0.001 to 0.004 M, Km(L-Cysteine) 6.2e-05 M, concentration(L-Cysteine) 1e-05 to 0.002 M
  - forward direction; tissue seedling; cofactor Mg2+; pH 8, 35 °C; Km(ATP) 0.00115 M, concentration(L-Cysteine) 0.0001 M, concentration(Mg2+) 0.0025 to 0.01 M, concentration(ATP) 8e-05 to 0.004 M
  - forward direction; tissue seedling; inhibited by Sulfide; rate law Noncompetitive inhibition; pH 8, 35 °C; Ki(Sulfide) 0.00033 M, concentration(ATP) 0.004 M, concentration(L-Cysteine) 0.0001 M
  - forward direction; tissue seedling; inhibited by D-Cysteine; rate law Noncompetitive inhibition; pH 8, 35 °C; concentration(L-Cysteine) 0.0001 M, concentration(ATP) 0.004 M, Ki(D-Cysteine) 0.00035 M
  - forward direction; tissue seedling; inhibited by O-Acetyl-L-serine; rate law Noncompetitive inhibition; pH 8, 35 °C; Ki(O-Acetyl-L-serine) 0.00011 M, concentration(L-Cysteine) 0.0001 M, concentration(ATP) 0.004 M
  - forward direction; tissue seedling; inhibited by Reduced glutathione; rate law Competitive inhibition; pH 8, 35 °C; concentration(L-Cysteine) 0.0001 M, concentration(ATP) 0.004 M, Ki(Reduced glutathione) 0.00042 M, Km(L-Cysteine) 6.2e-05 M
  - forward direction; tissue seedling; pH 8, 35 °C; concentration(ATP) 0.001 to 0.004 M, concentration(Diphosphate) 2e-05 to 0.01 M, Km(Diphosphate) 0.001 M, concentration(L-Cysteine) 0.0001 M
Rhodopseudomonas palustris: proline---tRNA ligase (EC 6.1.1.15), proS (Q6N5P6). Source: Cysteine activation is an inherent in vitro property of prolyl-tRNA synthetases (PMID 12130657).
  - forward direction; rate law Michaelis-Menten; recombinant; pH 7.2, 37 °C; concentration(unknown compound) 2e-07 to 4e-06 M, kcat 0.025 s^-1, concentration(ATP) 0.002 M, kcat/Km(L-Cysteine) 150 M^-1 s^-1, Km(L-Cysteine) 0.00017 M, concentration(tRNA(Cys)) 1 mg/ml, concentration(L-Cysteine) 5e-06 to 0.0005 M
Saccharomyces cerevisiae: proline---tRNA ligase (EC 6.1.1.15), AIM10 (P39965), YHR020W (P38708). Source: Cysteine activation is an inherent in vitro property of prolyl-tRNA synthetases (PMID 12130657).
  - forward direction; rate law Michaelis-Menten; recombinant; pH 7.2, 37 °C; concentration(ATP) 0.002 M, Km(L-Cysteine) 3e-05 M, concentration(tRNA(Cys)) 1 mg/ml, concentration(L-Cysteine) 5e-06 to 0.0005 M, kcat 0.003 s^-1, concentration(unknown compound) 2e-07 to 4e-06 M, kcat/Km(L-Cysteine) 100 M^-1 s^-1
Thermus thermophilus: proline---tRNA ligase (EC 6.1.1.15), proS (Q5SM28). Source: Cysteine activation is an inherent in vitro property of prolyl-tRNA synthetases (PMID 12130657).
  - forward direction; rate law Michaelis-Menten; recombinant; pH 7.2, 60 °C; concentration(ATP) 0.002 M, concentration(unknown compound) 2e-07 to 4e-06 M, Km(L-Cysteine) 2e-05 M, concentration(L-Cysteine) 5e-06 to 0.0005 M, kcat 0.042 s^-1, concentration(tRNA(Cys)) 1 mg/ml, kcat/Km(L-Cysteine) 2100 M^-1 s^-1

Reaction: ATP + L-Cysteine + tRNA(Cys) <-> Diphosphate + AMP + L-Cysteinyl-tRNA(Cys) (SABIO-RK)